Snake venom metalloproteinase bothrojaractivase (UniProt P0C7A9, HMDBP13523); also called SVMP

Organism: Bothrops jararaca
EC: 3.4.24.-
Specific function: Prothrombin (F2) activator that is cofactor-independent. Also has fibrinolytic and fibrinogenolytic activity. It degrades the Aalpha-chain and more slowly the Bbeta-chain of fibrin and fibrinogen, while the gamma-chain is only partially and slowly affected. A dose-dependent procoagulant activity is shown in human plasma.

Associated metabolites:
Fibrin

Gene Ontology:
Cellular component: extracellular region
Molecular function: metallopeptidase activity; toxin activity; peptidase activator activity; metal ion binding

References:
PMID 18262582